Pathway figure: The involvement of zinc metalloproteinases in AB metabolism
Paper: Zinc Metalloproteinases and Amyloid Beta-Peptide Metabolism: The Positive Side of Proteolysis in Alzheimer's Disease. Mallory Gough, et al. Biochem Res Int. 2011;2011:721463. PMC2989646, F4
Possible Homo sapiens genes, matched automatically to the figure's text: ADAM9, ADAM10, ADAM15, ADAM17, ADAM8, ADAM19, APP, ADAM33, IDE, ECE1, ACE

Caption: The involvement of zinc metalloproteinases in Aβ metabolism. A range of ADAMs (10, 17, 9, 8, 19, and 33) have been implicated in the nonamyloidogenic processing of APP to generate sAPPα and C83, although the evidence for the latter four enzymes having a direct physiological role in this respect is limited. ADAMs 9 and 15 are capable of cleaving ADAM10 and may be indirectly involved in the activation of the nonamyloidogenic pathway in this respect. Nardilysin also indirectly activates nonamyloidogenic processing of APP via an activation of ADAMs 9, 10, and 17. IDE, NEP, ECE-1, ECE-2, MMPs, GCPII and, possibly, ACE are involved directly in the degradation of Aβ, and a potential role for catalytically active ADAMs in the degradation of Aβ remains to be elucidated.
